An enzyme

[Reaction]
* Degradation of gelatin
* little activity on hemoglobin. Specificity on B chain of insulin more restricted than that of pepsin A
* does not cleave at Phe1-Val, Gln4-His or Gly23-Phe

This enzyme is pepsin B.
EC 3.4.23.2
Class: Hydrolases > Acting on peptide bonds (peptidases) > Aspartic endopeptidases
Also called: parapepsin I; pig gelatinase

[Comment]
* Formed from pig pepsinogen B. In peptidase family A1 (pepsin A family)

[History]
* EC 3.4.23.2 created 1961 as EC 3.4.4.2, transferred 1972 to EC 3.4.23.2, modified 1986

[References]
* Ryle AP. The porcine pepsins and pepsinogens. Methods Enzymol 19:316-336 (1970)
